ferredoxin
KEGG ortholog K05337
Symbol: fer

Functional classification
KEGG Orthology (KO) > Not Included in Pathway or Brite > Unclassified: metabolism > Energy metabolism

Genes in model organisms
Bacillus subtilis subsp. subtilis 168: fer
Mycobacterium tuberculosis H37Rv: fdxD
Synechocystis sp. PCC 6803: sll0662

Cross-references
COG: COG1141
